Hypothesis for the role of TTR with T4 during myoblast differentiation
Transthyretin Maintains Muscle Homeostasis through the Novel Shuttle Pathway of Thyroid Hormones during Myoblast Differentiation. Eun Ju Lee, et al. Cells. 2019 Dec;8(12):1565. PMC6952784, F9

Hypothesis for the role of TTR with T4 during myoblast differentiation. (A) Hypothetical figure depicting role of TTR with T4 during myoblast differentiation. (1) T4 enters cells via Mct8 by passive diffusion and is converted to T3 by D2 enzyme, which in turn triggers the expression of several genes including TTR. (2) Synthesized TTR is exocytosed through exosomes, and (3) subsequently enters the cells as TTR-T4 complex via an endocytic mechanism. (4) T3 produced in the cells can exocytose via exosomes. (B) TTR positively regulates RXRγ and FNDC5 and triggers myogenic regulatory factors, hence promoting myogenesis. RXRγ and FNDC5 negatively regulate TTR while RXRγ and FNDC5 regulate each other.
